TPTE2 (Homo sapiens): relations recorded in HumanCyc
These relations were computed from reaction records, so a cited paper may support only one of the underlying steps.

TPTE2 catalyses a step that follows the step catalysed by PIP4K2A [PMID 2538472, 7556092, 9211928, 9367159, 9367831, 10231032 and 2 more].
TPTE2 catalyses a step that precedes the step catalysed by PIP4K2B [PMID 7556092, 9211928, 9367831, 10231032, 10358929, 11493657]; PIP5K1A [PMID 2170402]; PIP5K1B [PMID 9535851]; PIP5K1C [PMID 9535851]; PIP5KL1; PLCB1; PLCB2 [PMID 1644792]; PLCB3; PLCB4; PLCD1 [PMID 9588182]; PLCD3; PLCD4; PLCE1 [PMID 11022047]; PLCG1; PLCG2 [PMID 12181444, 12359094]; PLCH1; PLCH2; PLCZ1; SELENOO [PMID 30270044]; TPST1 [PMID 9501187]; TPST2.